salicylamide
Capra hircus, Comparative Toxicogenomics Database, MeSH C031060

Interactions in context:
- salicylamide inhibits the reaction [prochloraz promotes the reaction [ABCG2 protein results in increased transport of bisbenzimide ethoxide trihydrochloride]] (PMID 24389113)
- salicylamide inhibits the reaction [prochloraz results in increased activity of ABCG2 protein] (PMID 24389113)
- salicylamide inhibits the reaction [prochloraz results in increased expression of ABCG2 mRNA] (PMID 24389113)
- salicylamide inhibits the reaction [Tetrachlorodibenzodioxin promotes the reaction [ABCG2 protein results in increased transport of bisbenzimide ethoxide trihydrochloride]] (PMID 24389113)
- salicylamide inhibits the reaction [Tetrachlorodibenzodioxin results in increased activity of ABCG2 protein] (PMID 24389113)
- salicylamide inhibits the reaction [Tetrachlorodibenzodioxin results in increased expression of ABCG2 mRNA] (PMID 24389113)

Effects on cell and tissue processes:
- salicylamide inhibits the reaction [prochloraz promotes the reaction [ABCG2 protein affects positive regulation of transport]], in Madin Darby Canine Kidney Cells (PMID 24389113)
- salicylamide inhibits the reaction [Tetrachlorodibenzodioxin promotes the reaction [ABCG2 protein affects positive regulation of transport]], in Madin Darby Canine Kidney Cells (PMID 24389113)
